Caption: Signal transduction pathways in the regulation of RNA transcription (broken lines) and splicing (solid lines). Three major pathways associated with RNA splicing are phospholipase C (PLC)/protein kinase C (PKC) (), mitogen-activated protein kinase (MAPK) (, , ), and phosphatidylinositol 3-kinase (PI3K)/Akt (). Regulation of RNA splicing involves signal transduction-mediated phosphorylation of SR proteins () or subcellular distribution of splicing factors (). NF-AT, nuclear factor of activated T cells; CREB, cyclic AMP-responsive element binding protein; SRF, serum response factor; TCF, ternary complex factor; SR, serine/arginine-rich protein.
Paper: Exonic Splicing Enhancer-Dependent Selection of the Bovine Papillomavirus Type 1 Nucleotide 3225 3′ Splice Site Can Be Rescued in a Cell Lacking Splicing Factor ASF/SF2 through Activation of the Phosphatidylinositol 3-Kinase/Akt Pathway. Xuefeng Liu, et al. J Virol. 2003 Feb;77(3):2105-2115. PMC140879, F7
Pathway figure: Signal transduction pathways in the regulation of RNA transcription (broken lines) and splicing (solid lines)
